Caption: The major components of the kynurenine and serotonergic/melatonergic pathways and their interactions. The initial conversion of tryptophan by tryptophan hydroxylase leads to the synthesis of serotonin and melatonin. When stress and pro-inflammatory cytokines are increased, inducing TDO and IDO, respectively, tryptophan is driven down the kynurenine pathway leading to the increased synthesis of tryptophan catabolites. IDO indicates indoleamine 2,3-dioxygenase; TDO, tryptophan 2,3-dioxygenease.
Paper: Interactions of Tryptophan and Its Catabolites With Melatonin and the Alpha 7 Nicotinic Receptor in Central Nervous System and Psychiatric Disorders: Role of the Aryl Hydrocarbon Receptor and Direct Mitochondria Regulation. George Anderson, et al. Int J Tryptophan Res. 2017;10:1178646917691738. PMC5398327, F1
Pathway figure: The major components of the kynurenine and serotonergic/melatonergic pathways and their interactions
